# P2X receptors
Class: ligand-gated ion channel

Members:
1. P2X1: P2RX1 (purinergic receptor P2X 1)
2. P2X2: P2RX2 (purinergic receptor P2X 2)
3. P2X3: P2RX3 (purinergic receptor P2X 3)
4. P2X4: P2RX4 (purinergic receptor P2X 4)
5. P2X5: P2RX5 (purinergic receptor P2X 5)
6. P2X6: P2RX6 (purinergic receptor P2X 6)
7. P2X7: P2RX7 (purinergic receptor P2X 7)